NDNL2: innate immunity interactions
Curated in InnateDB. Organism: Homo sapiens.

- ZNF597 interacts with NDNL2 (physical association). anti tag coimmunoprecipitation, epithelial cell, embryonic kidney cell line, PMID 26186194